Target: VTI1A
Organism: Homo sapiens
Identifier: Q96AJ9
Protein name: Vesicle transport through interaction with t-SNAREs homolog 1A

Regulation collected from pathway and interaction resources:
- AR (Androgen receptor) regulates transcription of VTI1A [HTRIdb; PMID 20610535]
- FOXP3 (Forkhead box protein P3) regulates transcription of VTI1A [HTRIdb; PMID 20554955]
- TP73 (Tumor protein p73) regulates transcription of VTI1A [HTRIdb; PMID 21245298]
- Binding partners, no direction known: STX12 [HINT, Lit-BM-17; PMID 17159904, 33961781, 35271311, 26186194]

Intercellular roles and location: intracellular, transmembrane, transmembrane predicted